THI73 (SGD:S000003994)
Organism: Saccharomyces cerevisiae S288C
Type: Gene Ontology causal activity model

Annotated activities:
- THI73 acts in transmembrane transport [PMID 10869563]
- THI73 has transmembrane transporter activity [PMID 10869563]
Other statements:
- THI73 (located in cell periphery) [PMID 26928762]
- THI73 (located in endoplasmic reticulum) [PMID 16850348]